MNXR133978: lysozyme

Reaction: N-Acetyl-beta-chitobioside (MNXM168441) + 4-nitrophenol (MNXM526) = p-Nitrophenyl-N-acetyl-beta-chitobioside (MNXM168798) + H2O (WATER)
Not balanced or not checked.
EC numbers: 3.2.1.17 (lysozyme)

The same reaction in each source database:
- SABIO-RK 9765: H2O + p-Nitrophenyl-N-acetyl-beta-chitobioside = p-Nitrophenol + N-Acetyl-beta-chitobioside
